Mme (MGI:MGI:97004)
GO-CAM causal activity model. Organism: Mus musculus.

Annotated activities:
- Mme acts causally upstream of or within amyloid-beta metabolic process [direct assay: PMID 12074840]
- Mme has peptidase activity; occurs in embryo [direct assay: PMID 15944124]
Other statements:
- Mme (located in axon (part of hippocampus; part of neuron)) [direct assay: PMID 12074840]
- Mme (located in dendrite (part of hippocampus; part of neuron)) [direct assay: PMID 12074840]
- Mme (located in membrane (part of fibroblast)) [direct assay: PMID 15944124]
- Mme (located in neuron projection terminus (part of dentate gyrus; part of neuron)) [direct assay: PMID 12074840]
- Mme (located in synapse (part of hippocampus; part of neuron)) [direct assay: PMID 12074840]
- Mme (located in synaptic vesicle (part of neuron; part of dentate gyrus)) [direct assay: PMID 12074840]